Plant Extracts
Drosophila melanogaster, Comparative Toxicogenomics Database, MeSH D010936

Plant Extracts affects the expression of protein:
- HLCS (PMID 26303405)

Interactions in context:
- Plant Extracts affects the reaction [BMM gene mutant form affects the expression of ACC protein modified form] (PMID 26303405)
- Plant Extracts inhibits the reaction [Rotenone results in increased activity of ACHE protein] (PMID 22521218, 26705857)
- Plant Extracts inhibits the reaction [Rotenone results in increased activity of CAT protein] (PMID 26705857)

Effects on cell and tissue processes:
- Plant Extracts inhibits the reaction [Rotenone results in decreased dopamine biosynthetic process], in Torso (PMID 26705857)
- Plant Extracts inhibits the reaction [Rotenone results in decreased dopamine biosynthetic process], in Head (PMID 26705857)
- Plant Extracts inhibits the reaction [Rotenone results in decreased glutathione biosynthetic process] (PMID 26705857)
- Plant Extracts inhibits the reaction [Rotenone results in decreased glutathione biosynthetic process], in Head (PMID 26705857)
- Plant Extracts inhibits the reaction [Rotenone results in decreased glutathione transferase activity], in Torso (PMID 26705857)
- Plant Extracts inhibits the reaction [Rotenone results in decreased glutathione transferase activity], in Head (PMID 26705857)
- Plant Extracts results in increased glutathione transferase activity, in Head (PMID 26705857)
- Plant Extracts results in increased glutathione transferase activity, in Torso (PMID 26705857)
- Plant Extracts inhibits the reaction [BMM gene mutant form results in increased lipid storage] (PMID 26303405)
- Plant Extracts inhibits the reaction [Rotenone results in increased nitric oxide biosynthetic process], in Head (PMID 26705857)
- Plant Extracts inhibits the reaction [Rotenone results in increased nitric oxide biosynthetic process], in Torso (PMID 26705857)
- Plant Extracts results in decreased nitric oxide biosynthetic process, in Head (PMID 26705857)
- Plant Extracts results in decreased nitric oxide biosynthetic process, in Torso (PMID 26705857)
- Plant Extracts inhibits the reaction [Rotenone results in increased protein oxidation], in Head (PMID 26705857)
- Plant Extracts inhibits the reaction [Rotenone results in increased protein oxidation], in Torso (PMID 26705857)
- Plant Extracts inhibits the reaction [Rotenone results in increased reactive oxygen species biosynthetic process], in Head (PMID 26705857)
- Plant Extracts inhibits the reaction [Rotenone results in increased reactive oxygen species biosynthetic process], in Torso (PMID 26705857)
- Plant Extracts results in decreased reactive oxygen species biosynthetic process, in Head (PMID 26705857)
- Plant Extracts results in decreased reactive oxygen species biosynthetic process, in Torso (PMID 26705857)
- Plant Extracts inhibits the reaction [Rotenone results in decreased succinate dehydrogenase activity], in Head (PMID 26705857)
- Plant Extracts inhibits the reaction [Rotenone results in decreased succinate dehydrogenase activity], in Torso (PMID 26705857)
- Plant Extracts inhibits the reaction [Rotenone results in decreased superoxide dismutase activity], in Torso (PMID 26705857)
- Plant Extracts results in increased superoxide dismutase activity, in Head (PMID 26705857)
- Plant Extracts results in increased superoxide dismutase activity, in Torso (PMID 26705857)
